PHB1P6 (Homo sapiens): relations recorded in Comparative Toxicogenomics Database

PHB1P6 is affected by niclosamide [PMID 36318118].